Pathway figure: Glucose (C-source) availability regulates cell growth through multiple signaling pathwaysDuring glucose starvation, decreasing production of cellular energy leads to the activation of AMP-activated kinase (AMPK, yeast Snf1)
Paper: In Scarcity and Abundance: Metabolic Signals Regulating Cell Growth. Shady Saad, et al. Physiology (Bethesda). 2013 Sep;28(5):298-309. PMC3768095, F3

Caption: Glucose (C-source) availability regulates cell growth through multiple signaling pathwaysDuring glucose starvation, decreasing production of cellular energy leads to the activation of AMP-activated kinase (AMPK, yeast Snf1). Direct binding of AMP or ADP, but not of ATP, protects AMPK/Snf1 from dephosphorylation of the activation loop and therefore inactivation (dotted lines). Active AMPK/Snf1 regulates cellular metabolism and cell growth by direct phosphorylation of downstream targets required for cell growth as well as inhibition of glucose-activated pathways (TORC1, PKA). Mechanisms leading to the activation of growth-promoting pathway are less well understood but may likewise be linked to the energy status of the cells. In yeast, glucose sensing has been linked to the regulation of cytosolic pH, which is required to activate the Ras/PKA pathway and promote growth and might thus link energy metabolism and cellular signaling under nutrient-rich conditions.
